Pathway figure: Biocatalysts Synthesized with Lipase from Pseudomonas cepacia on Glycol-Modified ZIF-8: Characterization and Utilization in the Synthesis of Green Biodiesel
Paper: Biocatalysts Synthesized with Lipase from Pseudomonas cepacia on Glycol-Modified ZIF-8: Characterization and Utilization in the Synthesis of Green Biodiesel. José Manuel Martínez Gil, et al. Molecules. 2022 Sep;27(17):5396. PMC9458167, F10

Caption: Formation pathway of the ZIF-8-PCL biocatalyst, starting from the interaction of ZIF-8 with ethylene glycol and the formation of polyethylene glycol and ZIF-8-PGly as an intermediate.
